MNXR200253: reaction in the MetaNetX namespace

Reaction: S-adenosyl-L-homocysteine + CO2 + [CorJ polyketide synthase] intermediate II + 2 NADP(+) + CoA + H2O = malonyl-CoA + S-adenosyl-L-methionine + [CorJ polyketide synthase] intermediate I + 2 H(+) + 2 NADPH
Mass and charge balanced.

The same reaction in each source database:
- MetaCyc RXN-23747: [CorJ polyketide synthase] intermediate I + malonyl-CoA + S-adenosyl-L-methionine + 2 NADPH + 2 H+ => [CorJ polyketide synthase] intermediate II + coenzyme A + CO2 + H2O + S-adenosyl-L-homocysteine + 2 NADP+
